Pathway: chlorophyll biosynthesis (light-independent)
Organism: Crocosphaera subtropica (strain ATCC 51142 / BH68) (Cyanothece sp. (strain ATCC 51142))

Class: Porphyrin-containing compound metabolism

Member: Light-independent protochlorophyllide reductase subunit B, gene chlB (cce_1954), UniProt B1X0L5, EC 1.3.7.7
  chlorophyllide a + oxidized 2[4Fe-4S]-[ferredoxin] + 2 ADP + 2 phosphate = protochlorophyllide a + reduced 2[4Fe-4S]-[ferredoxin] + 2 ATP + 2 H2O [RHEA:28202]
  Cofactors: [4Fe-4S] cluster
  Function: Component of the dark-operative protochlorophyllide reductase (DPOR) that uses Mg-ATP and reduced ferredoxin to reduce ring D of protochlorophyllide (Pchlide) to form chlorophyllide a (Chlide). This reaction is light-independent. The NB-protein (ChlN-ChlB) is the catalytic component of the complex.
  Evidence for the pathway: by sequence model
